SynGO synapse annotation of Atp6v1b1
GO-CAM causal activity model. Organism: Mus musculus.
Rationale: This annotation is part of a systematic annotation of all synaptic vesicle V-ATPases. Rationale: The luminal V-ATPase is known to be present in the membrane of synaptic vesicles where it drives the import of neurotransmitter molecules via a range of antiporter protein complexes (PMID:28383767). The mammalian V-ATPases consists of a peripheral V1 domain and an integral V0 domain that together play a role in synaptic vesicle proton loading (PMID: 16524922, 32165585). The V1 domain is known to be involved in ATP hydrolysis while the V0 domain is known to be involved in proton translocation across the synaptic vesicle membrane. The annotated paper explores the role of V-ATPase in synaptic vesicle proton loading with regards to synaptic vesicle endo/exocytosis. Figure 1B: V-ATPase tagged subunits expressed in hippocampal neurons shows a punctate fluorescent pattern and colocalises with presynaptic marker Synaptobrevin2-pHluorin (Syb2-pHl) indicating a localisation in presynaptic boutons. Figure 4A and S4: Fluorescence recovery curves of GFP-V1B2 show a decrease in ampltidue in silence conditions (0 mM Ca2+, 1 mM TTX) compared to a depolarised condition (45 mM K+). Similar profiles were observed for subunits GFP-V1A and GFP-V1H. Upon lumenal pH neutralisation (NH4Cl) and alkalinization (FCCP) conditions, fluorescence recovery of GFP-V1B2 is almost completely abolished indicating a crucial role of intravesicular pH as a regulator of V-ATPase assembly at presynaptic boutons. Figure 5A-C: A significant decrease in cumulative exocytosis amplitude is observed in the presence of SaliPhe (70% for V0c-pHl and 65% for Syb2-pHl) indicating that pharmocologically locking the assembly of V-ATPase leads to a decline in release. Figure 7E: Schematic depicts the role of V-ATPase assembly/disassembly in NT uptake coupled to the SV exo/endocytosis cycle.". Experimental description: Dissociated hippocampal cultures from postnatal day 0
Gene products: Atp6v1b1

Annotated activities:
1. activity of Atp6v1b1 [PMID 28793259]
   part of: synaptic vesicle lumen acidification (occurs in hippocampal formation) [PMID 28793259]